UBE2T (ubiquitin-conjugating enzyme E2T (putative))
Signalling relations curated in SPIKE. Organism: Homo sapiens.

Downstream: UBE2T activates (+) FANC(A-B-C-E-F-G-L-M) by ubiquitination, acting on FANCL. UBE2T is the E2 ligase for the E3 ligase (the Fanconia (FANC) complex [Wang 2007, PMID 17768402]
Interacts with: MARCHF5 (Y2H) [PMID 19549727]; AMFR (Y2H) [PMID 19690564]; ARIH2 (Y2H) [PMID 19549727]; RNF128 (Y2H) [PMID 19549727]; PCGF2 (Y2H) [PMID 19690564]; MGRN1 (Y2H) [PMID 19549727]; TRIM27 (Y2H) [PMID 19549727]; RNF144B (Y2H) [PMID 19549727]; LNX2 (Y2H) [PMID 19549727]